Dinucleotide-Nucleic-Acid (cpd26971) in ModelSEED biochemistry

formula C10H12O8PR6, charge -1; SMILES *OC[C@H]1O[C@@H](*)[C@H](*)[C@@H]1OP(=O)([O-])OC[C@H]1O[C@@H](*)[C@H](*)[C@@H]1O*

Synonyms: a dinucleotide (nucleic acid)

MetaCyc Dinucleotide-Nucleic-Acid

Formed in:
- Single-Stranded-DNAs <=> Dinucleotide-Nucleic-Acid + Trinucleotides (rxn17793, EC 3.1.11.4)
Consumed in:
- H2O + Dinucleotide-Nucleic-Acid <=> 2 H+ + 2 Nucleoside-Monophosphates (rxn20467, EC 3.6.1.9)